metolachlor
Sus scrofa, Comparative Toxicogenomics Database, MeSH C051786

Interactions in context:
- CYP2B6B protein results in increased metabolism of and results in decreased susceptibility to metolachlor (PMID 16315095)
